Data on one enzyme class from the literature (BRENDA)

Kardinahl, S.; Schmidt, C.L.; Hansen, T.; Anemueller, S.; Petersen, A.; Schaefer, G. The strict molybdate-dependence of glucose-degradation by the thermoacidophile Sulfolobus acidocaldarius reveals the first crenarchaeotic molybdenum containing enzyme - an aldehyde oxidoreductase (1999), Eur. J. Biochem., 260, 540-548.
Organisms: Sulfolobus acidocaldarius, Sulfolobus acidocaldarius DSM 639
Natural substrates and products: D-glyceraldehyde + H2O + acceptor -> D-glycerate + reduced acceptor (function as a glyceraldehyde oxidoreductase in the course of the nonphosphorylative Entner-Doudoroff pathway) [Sulfolobus acidocaldarius, Sulfolobus acidocaldarius DSM 639]
Substrates and products: acetaldehyde + 2,6-dichlorophenolindophenol + H2O -> acetate + reduced 2,6-dichlorophenolindophenol (none of the tested electron acceptors (Sulfolobus ferredoxin, cytochrome c, NAD+, NADP+, benzoquinones, naphthoquinones) supports aldehyde oxidation as efficiently as 2,6-dichlorophenolindophenol. At pH 7.5, the enzyme exhibited activity preferentially towards the aliphatic aldehydes formaldehyde, acetaldehyde and propionaldehyde. At pH 6.7, supposed to be close to the intracellular pH of Sulfolobus, glyceraldehyde is the predominant substrate) [Sulfolobus acidocaldarius, Sulfolobus acidocaldarius DSM 639]; DL-glyceraldehyde + 2,6-dichlorophenolindophenol + H2O -> glycerate + reduced 2,6-dichlorophenolindophenol (none of the tested electron acceptors (Sulfolobus ferredoxin, cytochrome c, NAD+, NADP+, benzoquinones, naphthoquinones) supports aldehyde oxidation as efficiently as 2,6-dichlorophenolindophenol. At pH 7.5, the enzyme exhibits activity preferentially towards the aliphatic aldehydes formaldehyde, acetaldehyde and propionaldehyde. At pH 6.7, supposed to be close to the intracellular pH of Sulfolobus, glyceraldehyde is the predominant substrate) [Sulfolobus acidocaldarius, Sulfolobus acidocaldarius DSM 639]; formaldehyde + 2,6-dichlorophenolindophenol + H2O -> formate + reduced 2,6-dichlorophenolindophenol (none of the tested electron acceptors (Sulfolobus ferredoxin, cytochrome c, NAD+, NADP+, benzoquinones, naphthoquinones) supports aldehyde oxidation as efficiently as 2,6-dichlorophenolindophenol. At pH 7.5, the enzyme exhibits activity preferentially towards the aliphatic aldehydes formaldehyde, acetaldehyde and propionaldehyde. At pH 6.7, supposed to be close to the intracellular pH of Sulfolobus, glyceraldehyde is the predominant substrate) [Sulfolobus acidocaldarius, Sulfolobus acidocaldarius DSM 639]; glyceraldehyde-3-phosphate + 2,6-dichlorophenolindophenol + H2O -> 3-phospho-D-glycerate + reduced 2,6-dichlorophenolindophenol (none of the tested electron acceptors (Sulfolobus ferredoxin, cytochrome c, NAD+, NADP+, benzoquinones, naphthoquinones) supports aldehyde oxidation as efficiently as 2,6-dichlorophenolindophenol. At pH 7.5, the enzyme exhibits activity preferentially towards the aliphatic aldehydes formaldehyde, acetaldehyde and propionaldehyde. At pH 6.7, supposed to be close to the intracellular pH of Sulfolobus, glyceraldehyde is the predominant substrate) [Sulfolobus acidocaldarius]; isobutyraldehyde + 2,6-dichlorophenolindophenol + H2O -> isobutyrate + reduced 2,6-dichlorophenolindophenol (none of the tested electron acceptors (Sulfolobus ferredoxin, cytochrome c, NAD+, NADP+, benzoquinones, naphthoquinones) supports aldehyde oxidation as efficiently as 2,6-dichlorophenolindophenol. At pH 7.5, the enzyme exhibits activity preferentially towards the aliphatic aldehydes formaldehyde, acetaldehyde and propionaldehyde. At pH 6.7, supposed to be close to the intracellular pH of Sulfolobus, glyceraldehyde is the predominant substrate) [Sulfolobus acidocaldarius]; no activity with D-glucose. None of the tested electron acceptors (Sulfolobus ferredoxin, cytochrome c, NAD+, NADP+, benzoquinones, naphthoquinones) supports aldehyde oxidation as efficiently as 2,6-dichlorophenolindophenol [Sulfolobus acidocaldarius, Sulfolobus acidocaldarius DSM 639]; propionaldehyde + 2,6-dichlorophenolindophenol + H2O -> propionate + reduced 2,6-dichlorophenolindophenol (none of the tested electron acceptors (Sulfolobus ferredoxin, cytochrome c, NAD+, NADP+, benzoquinones, naphthoquinones) supports aldehyde oxidation as efficiently as 2,6-dichlorophenolindophenol. At pH 7.5, the enzyme exhibited activity preferentially towards the aliphatic aldehydes formaldehyde, acetaldehyde and propionaldehyde. At pH 6.7, supposed to be close to the intracellular pH of Sulfolobus, glyceraldehyde is the predominant substrate) [Sulfolobus acidocaldarius]
Cofactors: FAD (contains 1 FAD per molecule) [Sulfolobus acidocaldarius]; molybdopterin guanine dinucleotide (contains 1 molybdopterin guanine dinucleotide per enzyme molecule) [Sulfolobus acidocaldarius]
Metals and ions: Iron (contains either one [4Fe-4S]-cluster or two [2Fe-2S]-clusters per molecule) [Sulfolobus acidocaldarius]
KM: 0.03 mM for propionaldehyde (80°C, pH 6.7) [Sulfolobus acidocaldarius]; 0.09 mM for DL-glyceraldehyde (80°C, pH 6.7) [Sulfolobus acidocaldarius]
Function: physiological function (function as a glyceraldehyde oxidoreductase in the course of the nonphosphorylative Entner-Doudoroff pathway) [Sulfolobus acidocaldarius]
Localisation: cytosol (present in the cytosol to at least 0.4% of the soluble protein) [Sulfolobus acidocaldarius]
Post-translational modification: phosphoprotein (phosphate content of 3.7 phosphates per molecule of protei) [Sulfolobus acidocaldarius]
Subunits: x * 80500 + x * 32000 + x * 19500, the exact subunit composition (alphabeta(x)gamma(y)) could not be determined, SDS-PAGE [Sulfolobus acidocaldarius]
Molecular weight: 19500 Da (x * 80500 + x * 32000 + x * 19500, the exact subunit composition (alphabeta(x)gamma(y)) could not be determined, SDS-PAGE) [Sulfolobus acidocaldarius]; 32000 Da (x * 80500 + x * 32000 + x * 19500, the exact subunit composition (alphabeta(x)gamma(y)) could not be determined, SDS-PAGE) [Sulfolobus acidocaldarius]; 80500 Da (x * 80500 + x * 32000 + x * 19500, the exact subunit composition (alphabeta(x)gamma(y)) could not be determined, SDS-PAGE) [Sulfolobus acidocaldarius]; 177000 Da (gel filtration) [Sulfolobus acidocaldarius]
pH optimum: 6.7 (at its pH-optimum (pH 6.7), close to the intracellular pH of Sulfolobus, the glyceraldehyde-oxidizing activity is predominant) [Sulfolobus acidocaldarius]; 7.5 (enzyme preparation exhibits an increased catalytic activity towards glyceraldehyde-3-phosphate when shifting the pH from 7.5 to 6.7) [Sulfolobus acidocaldarius]
Temperature optimum: 65 °C (assay at) [Sulfolobus acidocaldarius]
Thermal stability: 92 °C (apparent melting temperature, in association with other proteins the enzyme must be even more stable since it survived the prolonged heat treatment during the purification procedure) [Sulfolobus acidocaldarius]; 95 °C (heating at 95°C results in total dissociation of the subunits, whereas heating at 56°C leads to the dissociation of the beta (32 kDa) subunit, only) [Sulfolobus acidocaldarius]

Wakagi, T.; Nishimasu, H.; Miyake, M.; Fushinobu, S. Archaeal Mo-containing glyceraldehyde oxidoreductase isozymes exhibit diverse substrate specificities through unique subunit assemblies (2016), PLoS ONE, 11, e0147333.
Organisms: Sulfurisphaera tokodaii, Sulfurisphaera tokodaii DSM 16993
Substrates and products: acetaldehyde + 2,6-dichlorophenolindophenol + H2O -> acetate + reduced 2,6-dichlorophenolindophenol [Sulfurisphaera tokodaii, Sulfurisphaera tokodaii DSM 16993]; D-glyceraldehyde + H2O + 2,6-dichlorophenolindophenol -> D-glycerate + reduced 2,6-dichlorophenolindophenol [Sulfurisphaera tokodaii, Sulfurisphaera tokodaii DSM 16993]; D-glyceraldehyde + H2O + methyl viologen -> D-glycerate + reduced methyl viologen [Sulfurisphaera tokodaii, Sulfurisphaera tokodaii DSM 16993]; D-glyceraldehyde-3-phosphate + H2O + methyl viologen -> 3-phospho-D-glycerate + reduced methyl viologen [Sulfurisphaera tokodaii, Sulfurisphaera tokodaii DSM 16993]; indoleacetaldehyde + 2,6-dichlorophenolindophenol + H2O -> indoleacetate + reduced 2,6-dichlorophenolindophenol [Sulfurisphaera tokodaii, Sulfurisphaera tokodaii DSM 16993]; indolepyruvate + 2,6-dichlorophenolindophenol + H2O -> ? + reduced 2,6-dichlorophenolindophenol [Sulfurisphaera tokodaii]
Cofactors: FAD [Sulfurisphaera tokodaii]; molybdopterin cytosine dinucleotide [Sulfurisphaera tokodaii]; [2Fe-2S]-center (small subunit contains two [2Fe-2S] clusters) [Sulfurisphaera tokodaii]
Metals and ions: copper (0.3 nmol/mg protein) [Sulfurisphaera tokodaii]; copper (0.56 nmol/mg protein) [Sulfurisphaera tokodaii]; copper (0.76 nmol/mg protein) [Sulfurisphaera tokodaii]; Iron (10.5 nmol/mg protein) [Sulfurisphaera tokodaii]; Iron (18.6 nmol/mg protein) [Sulfurisphaera tokodaii]; Iron (26.2 nmol/mg protein) [Sulfurisphaera tokodaii]; Molybdenum (2.9 nmol/mg protein) [Sulfurisphaera tokodaii]; Molybdenum (4.46 nmol/mg protein) [Sulfurisphaera tokodaii]; Molybdenum (5.5 nmol/mg protein) [Sulfurisphaera tokodaii]
KM: 0.0035 mM for D-Glyceraldehyde-3-phosphate (cosubstrate methyl viologen, pH 7.0, 70°C) [Sulfurisphaera tokodaii]; 0.011 mM for D-glyceraldehyde (cosubstrate 2,6-dichlorophenolindophenol, pH 7.0, 70°C) [Sulfurisphaera tokodaii]; 0.012 mM for D-Glyceraldehyde-3-phosphate (cosubstrate methyl viologen, pH 7.0, 70°C) [Sulfurisphaera tokodaii]; 0.018 mM for D-glyceraldehyde (cosubstrate methyl viologen, pH 7.0, 70°C) [Sulfurisphaera tokodaii]; 0.03 mM for D-glyceraldehyde (cosubstrate 2,6-dichlorophenolindophenol, pH 7.0, 70°C) [Sulfurisphaera tokodaii]; 0.037 mM for Indoleacetaldehyde (cosubstrate methyl viologen, pH 7.0, 70°C) [Sulfurisphaera tokodaii]; 0.085 mM for D-Glyceraldehyde-3-phosphate (cosubstrate methyl viologen, pH 7.0, 70°C) [Sulfurisphaera tokodaii]; 0.091 mM for D-glyceraldehyde (cosubstrate methyl viologen, pH 7.0, 70°C) [Sulfurisphaera tokodaii]; 0.092 mM for Indoleacetaldehyde (cosubstrate methyl viologen, pH 7.0, 70°C) [Sulfurisphaera tokodaii]; 0.113 mM for Indoleacetaldehyde (cosubstrate methyl viologen, pH 7.0, 70°C) [Sulfurisphaera tokodaii]; 0.138 mM for D-glyceraldehyde (cosubstrate 2,6-dichlorophenolindophenol, pH 7.0, 70°C) [Sulfurisphaera tokodaii]; 0.24 mM for acetaldehyde (cosubstrate methyl viologen, pH 7.0, 70°C) [Sulfurisphaera tokodaii]; 0.63 mM for D-glyceraldehyde (cosubstrate methyl viologen, pH 7.0, 70°C) [Sulfurisphaera tokodaii]; 1.33 mM for acetaldehyde (cosubstrate methyl viologen, pH 7.0, 70°C) [Sulfurisphaera tokodaii]; 1.86 mM for Indolepyruvate (cosubstrate methyl viologen, pH 7.0, 70°C) [Sulfurisphaera tokodaii]
kcat: 0.43 s-1 for D-Glyceraldehyde-3-phosphate (cosubstrate methyl viologen, pH 7.0, 70°C) [Sulfurisphaera tokodaii]; 0.65 s-1 for D-Glyceraldehyde-3-phosphate (cosubstrate methyl viologen, pH 7.0, 70°C) [Sulfurisphaera tokodaii]; 0.72 s-1 for D-glyceraldehyde (cosubstrate methyl viologen, pH 7.0, 70°C) [Sulfurisphaera tokodaii]; 0.98 s-1 for D-Glyceraldehyde-3-phosphate (cosubstrate methyl viologen, pH 7.0, 70°C) [Sulfurisphaera tokodaii]; 2.77 s-1 for Indoleacetaldehyde (cosubstrate methyl viologen, pH 7.0, 70°C) [Sulfurisphaera tokodaii]; 3.23 s-1 for acetaldehyde (cosubstrate methyl viologen, pH 7.0, 70°C) [Sulfurisphaera tokodaii]; 3.38 s-1 for acetaldehyde (cosubstrate methyl viologen, pH 7.0, 70°C) [Sulfurisphaera tokodaii]; 3.46 s-1 for Indoleacetaldehyde (cosubstrate methyl viologen, pH 7.0, 70°C) [Sulfurisphaera tokodaii]; 3.58 s-1 for D-glyceraldehyde (cosubstrate 2,6-dichlorophenolindophenol, pH 7.0, 70°C) [Sulfurisphaera tokodaii]; 3.58 s-1 for Indoleacetaldehyde (cosubstrate methyl viologen, pH 7.0, 70°C) [Sulfurisphaera tokodaii]; 3.78 s-1 for D-glyceraldehyde (cosubstrate 2,6-dichlorophenolindophenol, pH 7.0, 70°C) [Sulfurisphaera tokodaii]; 5.23 s-1 for D-glyceraldehyde (cosubstrate methyl viologen, pH 7.0, 70°C) [Sulfurisphaera tokodaii]; 11 s-1 for Indolepyruvate (cosubstrate methyl viologen, pH 7.0, 70°C) [Sulfurisphaera tokodaii]; 11.2 s-1 for D-glyceraldehyde (cosubstrate methyl viologen, pH 7.0, 70°C) [Sulfurisphaera tokodaii]; 50.5 s-1 for D-glyceraldehyde (cosubstrate 2,6-dichlorophenolindophenol, pH 7.0, 70°C) [Sulfurisphaera tokodaii]
Subunits: dodecamer (4 * 83000, gene product ST1781, plus 4 * 29000, gene product ST1783, plus 4 * 20000, gene product ST1782. Isoform Gaor1 is a tetramer of the gene products ST1781/ST1783/ST1782 hetero-trimer) [Sulfurisphaera tokodaii]; heterohexamer (2 * 81000, gene product ST2339, plus 2 * 30000, gene product ST0562, plus 2 * 21000, gene product ST0561. Isoform Gaor1 is a dimer of the gene products ST1781/ST1783/ST1782 heterotrimer) [Sulfurisphaera tokodaii]; heterotrimer (1 * 82000, gene product ST2484, plus 1 * 30000, gene product ST0562, plus 1 * 21000, gene product ST0561) [Sulfurisphaera tokodaii]
Molecular weight: 20000 Da [Sulfurisphaera tokodaii]; 21000 Da [Sulfurisphaera tokodaii]; 29000 Da [Sulfurisphaera tokodaii]; 30000 Da [Sulfurisphaera tokodaii]; 81000 Da [Sulfurisphaera tokodaii]; 82000 Da [Sulfurisphaera tokodaii]; 83000 Da [Sulfurisphaera tokodaii]; 85000 Da (gel filtration) [Sulfurisphaera tokodaii]; 200000 Da (gel filtration) [Sulfurisphaera tokodaii]; 372000 Da (gel filtration) [Sulfurisphaera tokodaii]
pI: 6.2 (isoelectric focusing) [Sulfurisphaera tokodaii]; 6.3 (isoelectric focusing) [Sulfurisphaera tokodaii]; 6.9 (isoelectric focusing) [Sulfurisphaera tokodaii]
Crystal structure: to 2.2 A resolution. The asymmetric unit contains one hetero-trimer, one Mo-PCD (large subunit), one FAD (medium subunit), two [2Fe-2S] clusters (designated as I and II, small subunit), and solvent molecules [Sulfurisphaera tokodaii]
Renaturation: purified enzyme is dark red in color [Sulfurisphaera tokodaii]

Enzyme: EC 1.2.99.8: glyceraldehyde dehydrogenase (FAD-containing).
Synonyms: Gaor1, Gaor2, Gaor3, glyceraldehyde oxidoreductase, ST0561, ST0562, ST1781, ST1782, ST1783, ST2339, ST2484
BRENDA pathways: Entner Doudoroff pathway
MetaCyc pathways: Entner-Doudoroff pathway II (non-phosphorylative)
Kardinahl 1999, Protein: cutA (Q4J6M3), cutB (Q4J6M6), cutC (Q4J6M5) [Sulfolobus acidocaldarius, Sulfolobus acidocaldarius DSM 639]
Kardinahl 1999, Names used: glyceraldehyde oxidoreductase [Sulfolobus acidocaldarius]
Wakagi 2016, Protein: ST1781 (F9VNL4), ST1783 (F9VNL6), ST1782 (F9VNL5), ST2484 (Q96XN5), ST0562 (Q974U9), ST0561 (Q974V0), ST2339 (Q96Y29) (ST1781 (F9VNL4), ST1783 (F9VNL6), ST1782 (F9VNL5): F9VNL4 i.e. gene product ST1781, F9VNL6 i.e. gene product ST1783, F9VNL5 i.e. gene product ST1782, cf. EC 1.2.3.7; ST2484 (Q96XN5), ST0562 (Q974U9), ST0561 (Q974V0): Q96XN5 i.e. gene product ST2484, Q974U9 i.e. gene product ST0562, Q974V0 i.e. gene product ST0561; ST2339 (Q96Y29), ST0562 (Q974U9), ST0561 (Q974V0): Q96Y29 i.e. gene product ST2339, Q974U9 i.e. gene product ST0562, Q974V0 i.e. gene product ST0561) [Sulfurisphaera tokodaii, Sulfurisphaera tokodaii DSM 16993]
Wakagi 2016, Names used: Gaor1 [Sulfurisphaera tokodaii]; Gaor2 [Sulfurisphaera tokodaii]; Gaor3 [Sulfurisphaera tokodaii]; ST0561 [Sulfurisphaera tokodaii]; ST0562 [Sulfurisphaera tokodaii]; ST1781 [Sulfurisphaera tokodaii]; ST1782 [Sulfurisphaera tokodaii]; ST1783 [Sulfurisphaera tokodaii]; ST2339 [Sulfurisphaera tokodaii]; ST2484 [Sulfurisphaera tokodaii]